Organism: Homo sapiens

Regulation collected from pathway and interaction resources:
- MYC (Myc proto-oncogene protein) inhibits [this gene product] [SPIKE; PMID 17093053]
- AR (Androgen receptor) regulates transcription of [this gene product] [HTRIdb; PMID 20610535]
- ATF2 (Cyclic AMP-dependent transcription factor ATF-2) induces transcription of [this gene product] [SIGNOR, TRRUST, DoRothEA confidence D; PMID 21699754]

Intercellular roles and location: intracellular, transmembrane, transmembrane predicted

Target: ST3GAL5
Identifier: Q9UNP4
Protein name: Lactosylceramide alpha-2,3-sialyltransferase